Peptidoglycan biosynthesis in Cytophaga hutchinsonii (strain ATCC 33406 / DSM 1761 / CIP 103989 / NBRC 15051 / NCIMB 9469 / D465)

Class: Cell wall biogenesis

Member: Phospho-N-acetylmuramoyl-pentapeptide-transferase, gene mraY (CHU_2742), UniProt Q11RH2, EC 2.7.8.13
  UDP-N-acetyl-alpha-D-muramoyl-L-alanyl-gamma-D-glutamyl-meso-2,6-diaminopimeloyl-D-alanyl-D-alanine + di-trans,octa-cis-undecaprenyl phosphate = di-trans,octa-cis-undecaprenyl diphospho-N-acetyl-alpha-D-muramoyl-L-alanyl-D-glutamyl-meso-2,6-diaminopimeloyl-D-alanyl-D-alanine + UMP [RHEA:28386]
  Cofactors: Mg(2+)
  Location: Cell inner membrane; Multi-pass membrane protein
  Function: Catalyzes the initial step of the lipid cycle reactions in the biosynthesis of the cell wall peptidoglycan: transfers peptidoglycan precursor phospho-MurNAc-pentapeptide from UDP-MurNAc-pentapeptide onto the lipid carrier undecaprenyl phosphate, yielding undecaprenyl-pyrophosphoryl-MurNAc-pentapeptide, known as lipid I.
  Evidence for the pathway: by sequence model
Member: Biosynthetic peptidoglycan transglycosylase, gene mtgA (CHU_1314), UniProt Q11VI0, EC 2.4.99.28
  [GlcNAc-(1->4)-Mur2Ac(oyl-L-Ala-gamma-D-Glu-L-Lys-D-Ala-D-Ala)](n)-di-trans,octa-cis-undecaprenyl diphosphate + beta-D-GlcNAc-(1->4)-Mur2Ac(oyl-L-Ala-gamma-D-Glu-L-Lys-D-Ala-D-Ala)-di-trans,octa-cis-undecaprenyl diphosphate = [GlcNAc-(1->4)-Mur2Ac(oyl-L-Ala-gamma-D-Glu-L-Lys-D-Ala-D-Ala)](n+1)-di-trans,octa-cis-undecaprenyl diphosphate + di-trans,octa-cis-undecaprenyl diphosphate + H(+) [RHEA:23708]
  Location: Cell inner membrane; Single-pass membrane protein
  Function: Peptidoglycan polymerase that catalyzes glycan chain elongation from lipid-linked precursors.
  Evidence for the pathway: by sequence model
Member: UDP-N-acetylmuramate--L-alanine ligase, gene murC (CHU_2738), UniProt Q11RH6, EC 6.3.2.8
  UDP-N-acetyl-alpha-D-muramate + L-alanine + ATP = UDP-N-acetyl-alpha-D-muramoyl-L-alanine + ADP + phosphate + H(+) [RHEA:23372]
  Location: Cytoplasm
  Evidence for the pathway: by sequence model
Member: UDP-N-acetylmuramoylalanine--D-glutamate ligase, gene murD (CHU_2741), UniProt Q11RH3, EC 6.3.2.9
  UDP-N-acetyl-alpha-D-muramoyl-L-alanine + D-glutamate + ATP = UDP-N-acetyl-alpha-D-muramoyl-L-alanyl-D-glutamate + ADP + phosphate + H(+) [RHEA:16429]
  Location: Cytoplasm
  Function: Cell wall formation. Catalyzes the addition of glutamate to the nucleotide precursor UDP-N-acetylmuramoyl-L-alanine (UMA).
  Evidence for the pathway: by sequence model
Member: UDP-N-acetylmuramoyl-L-alanyl-D-glutamate--2,6-diaminopimelate ligase, gene murE (CHU_2745), UniProt Q11RG9, EC 6.3.2.13
  UDP-N-acetyl-alpha-D-muramoyl-L-alanyl-D-glutamate + meso-2,6-diaminopimelate + ATP = UDP-N-acetyl-alpha-D-muramoyl-L-alanyl-gamma-D-glutamyl-meso-2,6-diaminopimelate + ADP + phosphate + H(+) [RHEA:23676]
  Cofactors: Mg(2+)
  Location: Cytoplasm
  Function: Catalyzes the addition of meso-diaminopimelic acid to the nucleotide precursor UDP-N-acetylmuramoyl-L-alanyl-D-glutamate (UMAG) in the biosynthesis of bacterial cell-wall peptidoglycan.
  Evidence for the pathway: by sequence model
Member: UDP-N-acetylglucosamine--N-acetylmuramyl-(pentapeptide) pyrophosphoryl-undecaprenol N-acetylglucosamine transferase, gene murG (CHU_2739), UniProt Q11RH5, EC 2.4.1.227
  di-trans,octa-cis-undecaprenyl diphospho-N-acetyl-alpha-D-muramoyl-L-alanyl-D-glutamyl-meso-2,6-diaminopimeloyl-D-alanyl-D-alanine + UDP-N-acetyl-alpha-D-glucosamine = di-trans,octa-cis-undecaprenyl diphospho-[N-acetyl-alpha-D-glucosaminyl-(1->4)]-N-acetyl-alpha-D-muramoyl-L-alanyl-D-glutamyl-meso-2,6-diaminopimeloyl-D-alanyl-D-alanine + UDP + H(+) [RHEA:31227]
  Location: Cell inner membrane; Peripheral membrane protein; Cytoplasmic side
  Evidence for the pathway: by sequence model
